MNXR115472: aqualysin 1

Reaction: an ester of hydrophobic-amino acids + H2O = 2 nonpolar amino acid
Not balanced or not checked.
Compounds:
- an ester of hydrophobic-amino acids (MNXM18594; metacycM:Hydrophobic-amino-acid-esters)
- H2O (WATER; mnx:WATER), H2O, charge 0, SMILES [H]O[H]
- nonpolar amino acid (MNXM64889; chebi:25588)
EC numbers: 3.4.21.111 (aqualysin 1)

The same reaction in each source database:
- MetaCyc 3.4.21.111-RXN: H2O + an ester of hydrophobic-amino acids => 2 a non-polar amino acid
- ModelSEED rxn45762: H2O + Hydrophobic-amino-acid-esters = 2 Non-polar-amino-acids
